Biosynthesis of pyoverdine SXM-1 in Pseudomonas sp. SXM-1

Organism: Pseudomonas sp. SXM-1 (NCBI taxon 2169583)
Biosynthetic class: NRPS, Type I
Locus: CP038001.1, positions 4908251-4974913
Annotation: completeness unknown, quality questionable.

Compounds
pyoverdine SXM-1: C52H75N15O23, 1277.5200 Da; class Linear; moieties D-cOHOrn, succinamic acid, D-Ser, L-Gly, L-Gln, L-Thr, D-Thr, D-AcOhOrn; SMILES O=C1N(O)CCC[C@H]1NC([C@H](NC(CNC([C@@H](NC([C@H](NC([C@@H](NC(CNC([C@@H](CCCN(O)C(C)=O)NC([C@H](NC(C2N3C(C(NC(CCC(O)=O)=O)=CC4=CC(O)=C(O)C=C34)=NCC2)=O)CO)=O)=O)=O)[C@H](O)C)=O)[C@H](O)C)=O)CCC(N)=O)=O)=O)CO)=O

Genes, in cluster order
DCC84_23115 (QBQ12451.1; 445 aa, - strand): ornithine monooxygenase. predicted role: biosynthetic; domains Orn_monoox
DCC84_23120 (QBQ12452.1; 160 aa, - strand): sigma-70 family RNA polymerase sigma factor. predicted role: regulatory
DCC84_23125 (QBQ12453.1; 390 aa, + strand): efflux RND transporter periplasmic adaptor subunit. predicted role: transport
macB (DCC84_23130, QBQ12454.1; 656 aa, + strand): MacB family efflux pump subunit. predicted role: transport
DCC84_23135 (QBQ12455.1; 469 aa, + strand): efflux transporter outer membrane subunit. predicted role: transport
DCC84_23140 (QBQ12456.1; 542 aa, - strand): PvdJ/PvdD/PvdP-like protein. predicted role: biosynthetic; domains PvdP
DCC84_23145 (QBQ12457.1; 449 aa, + strand): membrane dipeptidase
DCC84_23150 (QBQ12458.1; 425 aa, + strand): aminotransferase class V-fold PLP-dependent enzyme. predicted role: biosynthetic, additional; domain order Aminotran_5
DCC84_23155 (QBQ12459.1; 291 aa, + strand): formylglycine-generating enzyme family protein. predicted role: biosynthetic; domains PvdO
DCC84_23160 (QBQ12460.1; 549 aa, + strand): cyclic peptide export ABC transporter. predicted role: transport
DCC84_23165 (QBQ12461.1; 821 aa, + strand): TonB-dependent siderophore receptor. predicted role: transport
DCC84_23170 (QBQ12462.1; 320 aa, - strand): alpha/beta hydrolase. predicted role: biosynthetic, additional
DCC84_23175 (QBQ12463.1; 4109 aa, - strand): amino acid adenylation domain-containing protein. predicted role: biosynthetic; domain order Condensation_LCL - AMP-binding - PCP - Condensation_LCL - AMP-binding - PCP - Epimerization - TIGR01720 - Condensation_DCL - AMP-binding - PCP - Epimerization - TIGR01720
DCC84_23180 (QBQ12464.1; 3686 aa, - strand): amino acid adenylation domain-containing protein. predicted role: biosynthetic; domain order Condensation_LCL - AMP-binding - PCP - Condensation_LCL - AMP-binding - PCP - Epimerization - TIGR01720 - Condensation_DCL - AMP-binding - PCP
DCC84_23185 (QBQ12465.1; 4122 aa, - strand): amino acid adenylation domain-containing protein. predicted role: biosynthetic; domain order Condensation_LCL - AMP-binding - PCP - Epimerization - TIGR01720 - Condensation_DCL - AMP-binding - PCP - Epimerization - TIGR01720 - Condensation_DCL - AMP-binding - PCP
DCC84_23190 (QBQ12466.1; 83 aa, + strand): type II toxin-antitoxin system HicA family toxin
DCC84_23195 (QBQ12467.1; 118 aa, + strand): type II toxin-antitoxin system HicB family antitoxin
DCC84_23200 (QBQ12468.1; 390 aa, - strand): MFS transporter. predicted role: transport
DCC84_23205 (QBQ12469.1; 194 aa, + strand): TetR/AcrR family transcriptional regulator. predicted role: regulatory
DCC84_23210 (32 aa, + strand): helix-turn-helix domain-containing protein
DCC84_23215 (35 aa, - strand): helix-turn-helix domain-containing protein
DCC84_23220 (QBQ12470.1; 502 aa, - strand): DHA2 family efflux MFS transporter permease subunit. predicted role: transport
DCC84_23225 (QBQ12471.1; 376 aa, - strand): HlyD family secretion protein. predicted role: transport
DCC84_23230 (QBQ12472.1; 482 aa, - strand): TolC family protein. predicted role: transport
DCC84_23235 (QBQ12473.1; 247 aa, - strand): AraC family transcriptional regulator. predicted role: regulatory
DCC84_23240 (QBQ12474.1; 266 aa, + strand): SDR family oxidoreductase. predicted role: biosynthetic, additional; domain order PKS_KR
DCC84_23245 (QBQ12475.1; 608 aa, + strand): glycoside hydrolase family 15 protein
DCC84_23250 (QBQ12476.1; 153 aa, + strand): cysteine hydrolase family protein
DCC84_23255 (23 aa, + strand): NAD-dependent DNA ligase
DCC84_23260 (49 aa, + strand): glyoxalase/bleomycin resistance/dioxygenase family protein
DCC84_23265 (QBQ12477.1; 302 aa, + strand): alpha/beta hydrolase. predicted role: biosynthetic, additional; domains PF00561, Abhydrolase_6

References: PMID 33517979